Organism: Yersinia pseudotuberculosis serotype O:3 (strain YPIII)

Member: Galactokinase, gene galK (YPK_2945), UniProt B1JST8, EC 2.7.1.6
  alpha-D-galactose + ATP = alpha-D-galactose 1-phosphate + ADP + H(+) [RHEA:13553]
  Location: Cytoplasm
  Evidence for the pathway: by sequence model

Pathway: galactose metabolism (carbohydrate metabolism) in Yersinia pseudotuberculosis serotype O:3 (strain YPIII).
